Pathway figure: Vitamin D3 biotransformation pathway
Paper: Reduced Hepatic Synthesis of Calcidiol in Uremia. Josée Michaud, et al. J Am Soc Nephrol. 2010 Sep;21(9):1488-1497. PMC3013518, F1
Automatic matches of the figure's words to Homo sapiens gene names (unchecked): CYP2R1, CYP27A1, CYP27B1, CYP24A1
